Organism: Homo sapiens

Steps (the source gives no order; links and order are inferred where one step's product is used by another):

1. Transport
Moves between compartments (not named in the source): TRAF6
References, PMID: 18768464
Followed by: step 2

2. Ubiquitination
Inputs: FHL2
Outputs: FHL2 {ubiquitinated lysine} [Nucleus]
Enzyme or catalyst: TRAF6
References, PMID: 18768464

3. Transport
Moves between compartments (not named in the source): MITF
References, PMID: 20214879
Followed by: step 4

4. Phosphorylation
Inputs: MITF
Outputs: MITF {O-phospho-L-serine at 307} [Nucleus]

5. Transport
Moves between compartments (not named in the source): MAPK14
References, PMID: 15304486
Followed by: step 6, step 7, step 9

6. Phosphorylation
Inputs: MITF
Outputs: MITF {O-phospho-L-serine at 307} [Nucleus]
Enzyme or catalyst: MAPK14
References, PMID: 11792706

7. Phosphorylation
Inputs: ATF2
Outputs: ATF2 {phosphorylated} [Nucleus]
Enzyme or catalyst: MAPK14
References, PMID: 16498455

8. Transport
Moves between compartments (not named in the source): NFATC1
References, PMID: 20547767, 17158449, 16237073, 15304486, 15314684
Followed by: step 9

9. Phosphorylation
Inputs: NFATC1
Outputs: NFATC1 {phosphorylated} [Nucleus]
Enzyme or catalyst: MAPK14
References, PMID: 15304486

10. Binding
Participants: VAV3, TNFRSF11A
References, PMID: 19258703

11. Binding
Participants: FHL2, TNFRSF11A
References, PMID: 16184196

12. Binding
Participants: FHL2, TRAF6
References, PMID: 16184196

13. Binding
Participants: TNFRSF11A, TRAF6
References, PMID: 17544369, 9852070, 11809792, 16184196, 14500659

14. Binding
Participants: TNFRSF11A, TRAF5
References, PMID: 17544369, 9774460, 9852070

15. Binding
Participants: TNFRSF11A, TRAF3
References, PMID: 9774460, 10025951, 9852070

16. Binding
Participants: TNFRSF11A, TRAF2
References, PMID: 17544369, 9774460, 9852070

17. Binding
Participants: TNFRSF11A, TRAF1
References, PMID: 9774460, 10025951, 9852070

18. Binding
Participants: TNFSF11, TNFSF11 [extracellular region]
Where:
  TNFSF11 (as a complex) = complex of TNFSF11
References, PMID: 11581298, 11733492

19. Binding
Participants: SRC:TRAF6 [cytoplasm], TNFRSF11A
Where:
  SRC:TRAF6 = complex of SRC, TRAF6
References, PMID: 10635328

20. Binding
Participants: TNFRSF11A, PIK3R2:CBL:TRAF6:PIK3R1 [cytoplasm]
Where:
  PIK3R2:CBL:TRAF6:PIK3R1 = complex of PIK3R2, CBL, TRAF6, PIK3R1
References, PMID: 11406619

21. Binding
Participants: TNFRSF11A, TAB1:MAP3K7 [cytoplasm]
Where:
  TAB1:MAP3K7 = complex of TAB1, MAP3K7
References, PMID: 11809792

22. Binding
Participants: TRAF6, SQSTM1
References, PMID: 18382763, 14960283

23. Binding
Participants: TNFRSF11A, TRAF3:TRAF6:TRAF1 [cytoplasm]
Where:
  TRAF3:TRAF6:TRAF1 = complex of TRAF3, TRAF6, TRAF1
References, PMID: 10635328

24. Binding
Participants: TNFRSF11A, MAP3K7:TRAF6:TAB1:TAB2 [cytoplasm]
Where:
  MAP3K7:TRAF6:TAB1:TAB2 = complex of MAP3K7, TRAF6, TAB1, TAB2
References, PMID: 11809792

25. Binding
Participants: ATP6V1E1, TRAF6
References, PMID: 16196101

26. Binding
Participants: CBLB, TNFRSF11A
References, PMID: 11406619

27. Binding
Participants: CBL, TRAF6
References, PMID: 11406619

28. Binding
Participants: CBL, TNFRSF11A
References, PMID: 11406619

29. Binding
Participants: LYN, GAB2
References, PMID: 19171907

30. Binding
Participants: LYN, TNFRSF11A
References, PMID: 19171907

31. Binding
Participants: LYN, SYK
References, PMID: 19285079

32. Binding
Participants: FCAR, FCGR3A
References, PMID: 15085135

33. Binding
Participants: FCAR, FCGR3B
References, PMID: 15085135

34. Binding
Participants: TNFRSF11A, PIK3R2:PIK3R1 [cytoplasm]
Where:
  PIK3R2:PIK3R1 = complex of PIK3R2, PIK3R1
References, PMID: 11406619

35. Binding
Participants: SRC, TRAF3
References, PMID: 10635328

36. Binding
Participants: TRAF1, SRC
References, PMID: 10635328

37. Binding
Participants: SRC, TRAF6
References, PMID: 10635328

38. Binding
Participants: SRC, TNFRSF11A
References, PMID: 10635328

39. Binding
Participants: TRAF6, PTPN6
References, PMID: 14500659

40. Binding
Participants: TNFSF11:TNFRSF11A [plasma membrane], TNFRSF11B
Where:
  TNFSF11:TNFRSF11A = complex of TNFSF11, TNFRSF11A
References, PMID: 14741739

41. Binding
Participants: RUNX1, TRAF6
References, PMID: 18768464

42. Binding
Participants: MITF, PSMD14
References, PMID: 20058232

43. Binding
Participants: NFATC1, SPI1
References, PMID: 15304486

44. Binding
Participants: TYROBP, SIRPB1
References, PMID: 15085135

45. Binding
Participants: OSCAR, FCAR
References, PMID: 15085135

46. Binding
Participants: TYROBP, TREM2
References, PMID: 15085135

47. Binding
Participants: PILRA, FCAR
References, PMID: 15085135

48. Binding
Participants: TRAF6, FHL2
References, PMID: 16184196

49. Binding
Participants: TRAF6, HSPA5
References, PMID: 16196101

50. Binding
Participants: TRAF6, HSPA8
References, PMID: 16196101

51. Binding
Participants: HSP90AA1, TRAF6
References, PMID: 16196101

52. Binding
Participants: GAB2, PLCG2
References, PMID: 17053833

53. Transport
Moves between compartments (not named in the source): RELB
References, PMID: 12460992

54. Transport
Moves between compartments (not named in the source): REL
References, PMID: 12460992

55. Transport
Inputs: NFKB2
Outputs: NFKB2 [Nucleus]
References, PMID: 12460992

56. Transport
Moves between compartments (not named in the source): NFKB1
References, PMID: 12460992

57. Transport
Moves between compartments (not named in the source): RELA
References, PMID: 16237073, 16002690

58. Binding
Participants: RUNX1, FHL2:TRAF6 [Nucleus]
Where:
  FHL2:TRAF6 = complex of FHL2, TRAF6
References, PMID: 18768464

59. Binding
Participants: TNFRSF11A, TNFSF11
Location: plasma membrane
Where:
  TNFRSF11A (as a complex) = complex of TNFRSF11A
References, PMID: 20483727

60. Binding
Participants: IKBKB, IKBKG
References, PMID: 20200955

61. Binding
Participants: IKBKG, IKBKG [cytoplasm]
Where:
  IKBKG (as a complex) = complex of IKBKG
References, PMID: 19830703

62. Binding
Participants: LYN, TNFRSF11A:PTPN6:GAB2 [cytoplasm]
Where:
  TNFRSF11A:PTPN6:GAB2 = complex of TNFRSF11A, PTPN6, GAB2
References, PMID: 19171907

63. Binding
Participants: TNFRSF11A, TNFSF11
References, PMID: 9520411, 14741739, 10080918

64. Binding
Participants: TNFSF11, TNFRSF11B
References, PMID: 10225954, 9568710, 17530461

65. Transport
Moves between compartments (not named in the source): CEBPB
References, PMID: 11726661

66. Binding
Participants: CYLD, SQSTM1
References, PMID: 18382763

67. Binding
Participants: TAB1, TRAF6
References, PMID: 21305609

68. Binding
Participants: LYN, PTPN6
References, PMID: 19171907

69. Binding
Participants: SQSTM1, CYLD:TRAF6 [cytoplasm]
Where:
  CYLD:TRAF6 = complex of CYLD, TRAF6
References, PMID: 18382763

70. Binding
Participants: TNFRSF11A [plasma membrane], TNFRSF11A
References, PMID: 16234979

71. Binding
Participants: NFATC1, MAPK14
References, PMID: 15304486

72. Binding
Participants: TRAF6, MAP3K7
References, PMID: 11809792

73. Binding
Participants: TNFRSF11A, TAB2:TRAF6 [cytoplasm]
Where:
  TAB2:TRAF6 = complex of TAB2, TRAF6
References, PMID: 11809792

74. Binding
Participants: TNFRSF11A, TAB2
References, PMID: 11809792

75. Binding
Participants: TNFRSF11A, MAP3K7
References, PMID: 11809792

76. Binding
Participants: TNFRSF11A, GAB2
References, PMID: 17053833, 15750601

77. Binding
Participants: MITF, SMARCA4
References, PMID: 17403683

78. Phosphorylation
Inputs: CREB1
Outputs: CREB1 {O-phospho-L-serine at 133} [cytoplasm]

79. Phosphorylation
Inputs: MAPK8
Outputs: MAPK8 {phosphorylated} [cytoplasm]
Enzyme or catalyst: MAP2K7
References, PMID: 12745060, 11918218

80. Phosphorylation
Inputs: PTK2
Outputs: PTK2 {phosphorylated} [cytoplasm]

81. Phosphorylation
Inputs: SRC
Outputs: SRC {phosphorylated} [cytoplasm]

82. Phosphorylation
Inputs: MAPK3
Outputs: MAPK3 {O-phospho-L-threonine at 202, O4'-phospho-L-tyrosine at 204} [cytoplasm]

83. Ubiquitination
Inputs: TRAF6
Outputs: TRAF6 {ubiquitinated lysine} [cytoplasm]

84. Phosphorylation
Inputs: PLCG2
Outputs: PLCG2 {phosphorylated} [cytoplasm]

85. Phosphorylation
Inputs: MAPK1
Outputs: MAPK1 {phosphorylated} [cytoplasm]

86. Phosphorylation
Inputs: PRKAA2
Outputs: PRKAA2 {phosphorylated} [cytoplasm]

87. Phosphorylation
Inputs: MAP2K1
Outputs: MAP2K1 {phosphorylated} [cytoplasm]
Enzyme or catalyst: MAP3K8
References, PMID: 20045951

88. Phosphorylation
Inputs: NFKBIA
Outputs: NFKBIA {phosphorylated} [cytoplasm]
Enzyme or catalyst: IKBKB
References, PMID: 12745060, 11918218, 16313339

89. Phosphorylation
Inputs: GAB2
Outputs: GAB2 {O4'-phospho-L-tyrosine at 452} [cytoplasm]

90. Phosphorylation
Inputs: RELA
Outputs: RELA {O-phospho-L-serine at 536, O-phospho-L-serine at 276} [cytoplasm]

91. Phosphorylation
Inputs: RPS6KB1
Outputs: RPS6KB1 {O-phospho-L-threonine at 390} [cytoplasm]

92. Phosphorylation
Inputs: ABL1
Outputs: ABL1 {phosphorylated} [cytoplasm]
Enzyme or catalyst: SRC
References, PMID: 10635328

93. Phosphorylation
Inputs: FYN
Outputs: FYN {phosphorylated} [cytoplasm]

94. Phosphorylation
Inputs: PTPN6
Outputs: PTPN6 {phosphorylated} [cytoplasm]

95. Phosphorylation
Inputs: MAP2K1
Outputs: MAP2K1 {phosphorylated} [cytoplasm]

96. Phosphorylation
Inputs: JUN
Outputs: JUN {phosphorylated} [Nucleus]
Enzyme or catalyst: MAPK8
References, PMID: 20717919

97. Phosphorylation
Inputs: ETV5
Outputs: ETV5 {phosphorylated} [Nucleus]

98. Phosphorylation
Inputs: AKT2
Outputs: AKT2 {phosphorylated} [cytoplasm]

99. Phosphorylation
Inputs: FCAR
Outputs: FCAR {phosphorylated} [cytoplasm]

100. Phosphorylation
Inputs: TYROBP
Outputs: TYROBP {phosphorylated} [plasma membrane]

101. Phosphorylation
Inputs: CHUK
Outputs: CHUK {phosphorylated} [cytoplasm]

102. Phosphorylation
Inputs: NFKB2
Outputs: NFKB2 {O-phospho-L-serine at 869, O-phospho-L-serine at 865} [cytoplasm]

103. Phosphorylation
Inputs: NFKBIA
Outputs: NFKBIA {O-phospho-L-serine at 32} [cytoplasm]

104. Phosphorylation
Inputs: FOXO4
Outputs: FOXO4 {phosphorylated} [cytoplasm]

105. Phosphorylation
Inputs: MAPK9
Outputs: MAPK9 {O4'-phospho-L-tyrosine at 185, O-phospho-L-threonine at 183} [cytoplasm]

106. Phosphorylation
Inputs: PRKAA1
Outputs: PRKAA1 {phosphorylated} [cytoplasm]

107. Phosphorylation
Inputs: MAPK9
Outputs: MAPK9 {phosphorylated} [cytoplasm]
Enzyme or catalyst: MAP2K7
References, PMID: 12745060, 11918218

108. Phosphorylation
Inputs: EGFR
Outputs: EGFR {phosphorylated} [plasma membrane]

109. Phosphorylation
Inputs: MAPK14
Outputs: MAPK14 {O4'-phospho-L-tyrosine at 182, O-phospho-L-threonine at 180} [Nucleus]

110. Phosphorylation
Inputs: PLCG1
Outputs: PLCG1 {phosphorylated} [cytoplasm]

111. Ubiquitination
Inputs: JAK1
Outputs: JAK1 {ubiquitinated lysine} [cytoplasm]

112. Phosphorylation
Inputs: VAV3
Outputs: VAV3 {phosphorylated} [cytoplasm]

113. Phosphorylation
Inputs: MTOR
Outputs: MTOR {phosphorylated} [cytoplasm]
Enzyme or catalyst: MTOR
References, PMID: 14502240, 20858724

114. Phosphorylation
Inputs: MAPK8
Outputs: MAPK8 {O4'-phospho-L-tyrosine at 185, O-phospho-L-threonine at 183} [cytoplasm]

115. Phosphorylation
Inputs: CBL
Outputs: CBL {O4'-phospho-L-tyrosine at 731} [cytoplasm]

116. Phosphorylation
Inputs: LYN
Outputs: LYN {phosphorylated} [cytoplasm]

117. Phosphorylation
Inputs: RPS6KB2
Outputs: RPS6KB2 {O-phospho-L-threonine at 388} [cytoplasm]

118. Phosphorylation
Inputs: IKBKB
Outputs: IKBKB {phosphorylated} [cytoplasm]

119. Phosphorylation
Inputs: AKT1
Outputs: AKT1 {O-phospho-L-serine at 473, O-phospho-L-threonine at 308} [cytoplasm]

120. Proteolytic cleavage
Inputs: NFKBIA
Outputs: NFKBIA [cytoplasm]
Enzyme or catalyst: CAPN1
References, PMID: 15955824

121. Phosphorylation
Inputs: STAT1
Outputs: STAT1 {O-phospho-L-serine at 727} [cytoplasm]

122. Phosphorylation
Inputs: BAD
Outputs: BAD {O-phospho-L-serine at 99} [cytoplasm]

123. Phosphorylation
Inputs: SYK
Outputs: SYK {O4'-phospho-L-tyrosine at 352, O4'-phospho-L-tyrosine at 323} [cytoplasm]

124. Phosphorylation
Inputs: PIK3R1
Outputs: PIK3R1 {phosphorylated} [cytoplasm]

125. Phosphorylation
Inputs: MAP2K6
Outputs: MAP2K6 {phosphorylated} [cytoplasm]
Enzyme or catalyst: MAP3K7
References, PMID: 16498455

126. Phosphorylation
Inputs: EIF4EBP1
Outputs: EIF4EBP1 {O-phospho-L-serine at 65} [cytoplasm]

127. Phosphorylation
Inputs: JUN
Outputs: JUN {O-phospho-L-serine at 73, O-phospho-L-serine at 63} [Nucleus]

Participating genes (84): ABL1, AKT1, AKT2, ATF2, ATP6V1E1, BAD, CAPN1, CBL, CBLB, CEBPB, CHUK, CREB1, CYLD, EGFR, EIF4EBP1, ETV5, FCAR, FCGR3A, FCGR3B, FHL2, FOXO4, FYN, GAB2, HSP90AA1, HSPA5, HSPA8, IKBKB, IKBKG, JAK1, JUN, LYN, MAP2K1, MAP2K6, MAP2K7, MAP3K7, MAP3K8, MAPK1, MAPK14, MAPK3, MAPK8, MAPK9, MITF, MTOR, NFATC1, NFKB1, NFKB2, NFKBIA, OSCAR, PIK3R1, PIK3R2, PILRA, PLCG1, PLCG2, PRKAA1, PRKAA2, PSMD14, PTK2, PTPN6, REL, RELA, RELB, RPS6KB1, RPS6KB2, RUNX1, SIRPB1, SMARCA4, SPI1, SQSTM1, SRC, STAT1, SYK, TAB1, TAB2, TNFRSF11A, TNFRSF11B, TNFSF11, TRAF1, TRAF2, TRAF3, TRAF5, TRAF6, TREM2, TYROBP, VAV3

Name of the pathway: RANKL
NetPath (Pathway Commons 12)